Subunit: SCAF8
Organism: Homo sapiens

Complexes listed under this subunit:
1. SCAF8 x2 [PDB; PDB:3d9i, PDB:3d9j]